Schematic overview of the Saccharomyces cerevisiae central carbon metabolism
Evolutionary programming as a platform for in silico metabolic engineering. Kiran Raosaheb Patil, et al. BMC Bioinformatics. 2005;6:308-308. PMC1327682, F3

Schematic overview of the Saccharomyces cerevisiae central carbon metabolism. The figure shows important pathways in the central carbon metabolism including certain branch points towards the amino acid metabolism. The thick arrows indicate the drain of metabolites towards biomass production. Arrows with the style indicates a lumped pathway. Multiple names for a reaction indicate the presence of iso-enzymes. The nomenclature of the metabolites can be found in the Supplementary table 1 [see ]. The figure is partially adapted from Forster et al. (2002) [32].

Possible Homo sapiens genes, matched automatically to the figure's text: GPD2, ENO1, ENO2, MAL, CIT, PSC, C3, ACO1
